UDP-N-acetyl-alpha-D-glucosamine biosynthesis in Salmonella typhi

Class: Nucleotide-sugar biosynthesis

Sub-pathway: N-acetyl-alpha-D-glucosamine 1-phosphate from alpha-D-glucosamine 6-phosphate (route II)
Step 2 of 2: Bifunctional protein GlmU, gene glmU (STY3916), UniProt Q8Z2Q3, EC 2.7.7.23, 2.3.1.157
  alpha-D-glucosamine 1-phosphate + acetyl-CoA = N-acetyl-alpha-D-glucosamine 1-phosphate + CoA + H(+) [RHEA:13725]
  N-acetyl-alpha-D-glucosamine 1-phosphate + UTP + H(+) = UDP-N-acetyl-alpha-D-glucosamine + diphosphate [RHEA:13509]
  Cofactors: Mg(2+)
  Location: Cytoplasm
  Evidence for the pathway: by sequence model

Sub-pathway: UDP-N-acetyl-alpha-D-glucosamine from N-acetyl-alpha-D-glucosamine 1-phosphate
Step 1 of 1: Bifunctional protein GlmU, gene glmU (STY3916), UniProt Q8Z2Q3, EC 2.7.7.23, 2.3.1.157
  alpha-D-glucosamine 1-phosphate + acetyl-CoA = N-acetyl-alpha-D-glucosamine 1-phosphate + CoA + H(+) [RHEA:13725]
  N-acetyl-alpha-D-glucosamine 1-phosphate + UTP + H(+) = UDP-N-acetyl-alpha-D-glucosamine + diphosphate [RHEA:13509]
  Cofactors: Mg(2+)
  Location: Cytoplasm
  Function: Catalyzes the last two sequential reactions in the de novo biosynthetic pathway for UDP-N-acetylglucosamine (UDP-GlcNAc). The C-terminal domain catalyzes the transfer of acetyl group from acetyl coenzyme A to glucosamine-1-phosphate (GlcN-1-P) to produce N-acetylglucosamine-1-phosphate (GlcNAc-1-P), which is converted into UDP-GlcNAc by the transfer of uridine 5-monophosphate (from uridine 5-triphosphate), a reaction catalyzed by the N-terminal domain.
  Evidence for the pathway: by sequence model
